# (R)-dichlorprop dioxygenase (2-oxoglutarate)
KEGG ortholog K21729
Symbol: rdpA
EC: 1.14.11.44

## Functional classification
  KEGG Orthology (KO) > Not Included in Pathway or Brite > Unclassified: metabolism > Enzymes with EC numbers
  Enzymes > 1. Oxidoreductases > 1.14  Acting on paired donors, with incorporation or reduction of molecular oxygen > 1.14.11  With 2-oxoglutarate as one donor, and incorporation of one atom of oxygen into each donor > 1.14.11.44  (R)-dichlorprop dioxygenase (2-oxoglutarate)

## Cross-references
  COG: COG2175

## References
  Westendorf A et al. The two enantiospecific dichlorprop/alpha-ketoglutarate-dioxygenases from Delftia acidovorans MC1--protein and sequence data of RdpA and SdpA. Microbiol Res 157:317-22 (2002) doi:10.1078/0944-5013-00164
